# Gfi1b (growth factor independent 1B)

Organism: Mus musculus
Source: TRRUST v2
Content: regulatory links found by sentence-based text mining and checked by hand

Activated targets (3):
- Rag2 (recombination activating gene 2): PMID 22201127
- Meis1 (Meis homeobox 1): PMID 23308270
- Rag1 (recombination activating 1): PMID 22201127

Repressed targets (4):
- Elf4 (E74 like ETS transcription factor 4): PMID 22158964
- Rcor2 (REST corepressor 2): PMID 21606163
- Socs1 (suppressor of cytokine signaling 1): PMID 11696536
- Socs3 (suppressor of cytokine signaling 3): PMID 11696536

Targets, direction not stated (2):
- Gfi1 (growth factor independent 1 transcription repressor): PMID 15718298
- Gfi1b (growth factor independent 1B): PMID 15718298
